Ptpdc1 (MGI:MGI:2145430)
GO-CAM causal activity model. Organism: Mus musculus.

Annotated activities:
- Ptpdc1 acts causally upstream of or within smoothened signaling pathway [mutant phenotype: PMID 21289087]
- Ptpdc1 acts causally upstream of or within cilium assembly (occurs in kidney medulla collecting duct epithelial cell) [mutant phenotype: PMID 21289087]